# Signaling by Amylin
Organism: Homo sapiens
Source: CellPhoneDB v5

Ligand -> receptor pairs (+ joins subunits):
IAPP -> CALCR+RAMP1 (ligand-receptor)
IAPP -> CALCR+RAMP2 (ligand-receptor)
IAPP -> CALCR+RAMP3 (ligand-receptor)
IAPP -> CALCR (ligand-receptor)

Ligand-side genes: IAPP (Islet amyloid polypeptide)
Receptor genes: CALCR (Calcitonin receptor); RAMP1 (Receptor activity-modifying protein 1); RAMP2 (Receptor activity-modifying protein 2); RAMP3 (Receptor activity-modifying protein 3)